Lessons from a BACE inhibitor trial: Off-site but not off base
Lessons from a BACE inhibitor trial: Off-site but not off base. Debomoy K. Lahiri, et al. Alzheimers Dement. ;10(0):S411-S419. PMC4205206, F1

A) Normal Human BACE1 activity. BACE1 in brain processes amyloid precursor protein (APP, red) at the β-cleavage site, producing a secreted/soluble form of APP, sAPPβ. This is followed by cleavage in the cell membrane by γ-secretase complex to produce Aβ (black) and βCTF (white). The predominant APP processing pathway is, however, by α-secretase, which produces sAPPα, P3 fragment, and αCTF. In liver, BACE1 is the primary enzyme catalyzing cleavage of β galactoside α2,6-sialyltransferase (ST6Gal I, blue) into secreted ST6GAL I (sST6Gal I) and other products. The sST6Gal I sialylates appropriate proteins, resulting in reduction of reactive oxidizing species (ROS) and other age and environment-related damage. ROS/environmental damage need not be extracellular to be effected by sialylated proteins. Paralogous activity from BACE2 or CTSD (stippled light green), while present, would be directed towards other physiological processes. B) Effects of sudden organism-wide reduction of BACE1 activity in adult humans. Drugs administered late in life should immediately reduce BACE1 activity in both brain and liver. In brain, BACE1 processing of APP becomes sufficiently infrequent that little to no Aβ or sAPPβ are produced, while α-secretase is unchanged. In liver, sudden depletion of BACE1 enzymatic activity results in severe reduction or even loss of ST6Gal I processing, ultimately combining with accumulated environmental damage to produce an apparently “toxic” result. The loss of BACE1 activity is not properly compensated for by potential paralogues due to the abrupt nature of BACE1 inhibition.
